Organism: Saccharomyces cerevisiae S288C
Source: Saccharomyces Genome Database

Activated targets (3):
- COX6 (YHR051W), cytochrome c oxidase subunit VI
- QCR8 (YJL166W), ubiquinol--cytochrome-c reductase subunit 8: Northern assay
- CAR1 (YPL111W), arginase

Targets with no stated sign (3):
- CDC19 (YAL038W), pyruvate kinase CDC19: nucleic acid hybridization
- PGK1 (YCR012W), phosphoglycerate kinase: nucleic acid hybridization
- ENO2 (YHR174W), phosphopyruvate hydratase ENO2: electrophoretic mobility shift assay

Regulator: ABF1
Regulator gene: YKL112W, DNA-binding protein ABF1
